Kim2021 - Development of a Genome-Scale Metabolic Model and Phenome Analysis of the Probiotic Escherichia coli Strain Nissle 1917 (BioModels BIOMD0000001062): Exchange and demand reactions
Organism: Escherichia coli
447 reactions.

Boundary reactions, extracellular space, both ways: Phosphate; CO2; Iron (Fe3+); H+; Manganese; Fe2+; D-Glucose; Zinc; Magnesium; Calcium; Nickel; Copper; Selenate; Co2+; H2O; Molybdate; Sulfate; Ammonium; Potassium; Sodium; Chloride; O2; Tungstate; Selenite.
Boundary reactions, extracellular space, leaves the system: L-Methionine; L-Methionine Sulfoxide; N-Acetyl-D-glucosamine; Cellobiose; L-Carnitine; Hypoxanthine; L-Isoleucine; Choline; L-Lactate; L-Leucine; D-Gluconate; Nitrate; Ornithine; L-Glutamine; L-Proline; Glycerol; D-Mannose; Adenine; 4-Aminobutanoate; Acetate; 2-Oxoglutarate; L-Alanine; L-Arginine; L-Aspartate; Pyruvate; Succinate; Thymidine; D-Ribose; L-Tyrosine; Cytidine; Deoxycytidine; Fumarate; D-Sorbitol; L-Glutamate; Guanine; Biotin; Putrescine; Spermidine; Thymine; Xanthosine; Allantoin; Uracil; L-Valine; Xanthine; Deoxyguanosine; L-Arabinose; D-Fructose; D-Galactose; D-Xylose; Deoxyuridine; Formate; Glycine; Hydrogen; L-Lysine; L-Serine; Thiamin; L-Tryptophan; Deoxyinosine; FMN; Oxidized glutathione; Trimethylamine N-oxide; Acetaldehyde; Melibiose; Sucrose; Trehalose; Hexadecenoate (n-C16:1); D-Lactate; Tetradecenoate (n-C14:1); Hydrogen sulfide; Reduced glutathione; Meso-2,6-Diaminoheptanedioate; N-Acetylneuraminate; AMP; Dihydroxyacetone; L-Fucose; D-Methionine; L-tartrate; Taurine; Maltopentaose; D-Glyceraldehyde; D-Glucuronate; NMN; Urea; D-Fructose 6-phosphate; L-Rhamnose; Tetradecanoate (n-C14:0); Glycolate; D-Glucose 6-phosphate; 2-Dehydro-3-deoxy-D-gluconate; S-Methyl-L-methionine; D-Galactarate; L-Idonate; Indole; 3-hydroxycinnamic acid; Acetoacetate; N-Acetyl-D-mannosamine; D-Galacturonate; Adenosine; Inosine; Glycerol 3-phosphate; Butyrate (n-C4:0); Lactose; Octadecanoate (n-C18:0); Cob(I)alamin; Nicotinate; Deoxyadenosine; D-Serine; D-Glucosamine 6-phosphate; 1,5-Diaminopentane; Octadecenoate (n-C18:1); Cyanate; D-Galactonate; Glycine betaine; Sulfite; L-Ascorbate; Beta-Alanine; Agmatine; Myo-Inositol hexakisphosphate; Phosphonate; Hexanoate (n-C6:0); L-Lyxose; N-Acetylmuramate; Decanoate (n-C10:0); D-Allose; Octanoate (n-C8:0); Gamma-butyrobetaine; L-Xylulose; GDP; GTP; Trimethylamine; D-Fructuronate; Maltotriose; Cobinamide; Aerobactin; Coprogen; Methane; Adenosylcobalamin; Propionate (n-C3:0); Nitric oxide; Flavin adenine dinucleotide oxidized; Methanol; Fe(III)dicitrate; Fe(III)hydroxamate; Ferrichrome; Fe-enterobactin; Generic ferrioxamine-Fe-III; 3 AMP; Guanosine 3 phosphate; 3 UMP; (R)-Glycerate.
Boundary reactions, extracellular space, leaves the system: (enterobacterial common antigen)x4 core oligosaccharide lipid A; D-Malate; Mercury charged 2; Protoheme; Methanesulfonate; 2',3'-Cyclic AMP; 2',3'-Cyclic GMP; 2',3'-Cyclic UMP; Sulfoacetate; Butanesulfonate; Ethanesulfonate; Tyramine; IMP; Fe(III)hydoxamate, unloaded; 2,3-diaminopropionate; Cadmium; Enterochelin; Ferrichrome minus Fe(III); Cys Gly; N,N'-diacetylchitobiose; GMP; Hydrogen peroxide; UMP; Pyridoxamine; Fructoselysine; Phosphoethanolamine KDO(2)-lipid (A); Hepta-acylated core oligosaccharide lipid A (E. coli); Ethanolamine; Hexadecanoate (n-C16:0); D-Glucarate; D-Alanine; D-Mannitol; Maltose; (R)-Pantothenate; L-Asparagine; Citrate; L-Malate; Nitrite; D-Glucosamine; Myo-Inositol; L-Phenylalanine; L-Threonine; Uridine; Dodecanoate (n-C12:0); Alpha-D-Ribose 5-phosphate; Glycerol 2-phosphate; Hepta-acylated KDO(2)-lipid (A); CMP; Maltohexaose; Cytosine; Ethanol; Sn-Glycero-3-phosphoethanolamine; Phenylacetaldehyde; L-Histidine; Dimethyl sulfoxide; (S)-Propane-1,2-diol; Phenylpropanoate; N-Acetyl-D-glucosamine 1-phosphate; Galactitol; D-Glucuronate 1-phosphate; L-Threonine O-3-phosphate; Formaldehyde; Pyridoxine; N-Acetyl-D-galactosamine; Sulfur dioxide; Dimethyl sulfide; N-Acetyl-D-galactosamine 1-phosphate; Hydrogen cyanide; Phosphotyrosine; UDP-N-acetyl-D-glucosamine; UDP-N-acetyl-D-galactosamine; UDPglucose; UDPgalactose; UDP-D-glucuronate; 1,4-alpha-D-glucan; O-Phospho-L-serine; Xanthosine 5'-phosphate; DAMP; DIMP C10H12N4O7P; Isethionic acid; Arsenite; Thiocyanate; Ferric 2,3-dihydroxybenzoylserine; Ferroxamine minus Fe(3); Sn-Glycero-3-phosphocholine; Glycerophosphoglycerol; Sn-Glycero-3-phospho-1-inositol; Glycerophosphoserine; Phenethylamine; 3,4-Dihydroxyphenylacetaldehyde; L-Cysteine; Guanosine; Orotate; 2(alpha-D-Mannosyl)-D-glycerate; L-methionine-R-sulfoxide; DGMP; 4-Hydroxyphenylacetaldehyde; 3-(3-hydroxy-phenyl)propionate; D-Mannose 6-phosphate; Thiosulfate; Nitrous oxide; Maltotetraose; D-Alanyl-D-alanine; DTMP; Lipoate; Pyridoxal; D-Glucose 1-phosphate; L-Prolinylglycine; Beta D-Galactose; DUMP; (R)-Propane-1,2-diol; Superoxide anion; Alpha-D-Galactose 1-phosphate; DCMP; 2',3'-Cyclic CMP; 3 CMP; Urate; Shikimate; Coprogen unloaded (no Fe(III)); Silver; D-Cysteine; O-Acetyl-L-serine; Cu+; Aerobactin minus Fe3; Dopamine; D-tartrate; L-Galactonate; L-Homoserine; D-Carnitine; L-alanine-D-glutamate-meso-2,6-diaminoheptanedioate-D-alanine; 5-Dehydro-D-gluconate; L-alanine-D-glutamate-meso-2,6-diaminoheptanedioate; Psicoselysine; N-Acetyl-D-glucosamine(anhydrous)N-Acetylmuramic acid; Propanal; L-alanine-D-glutamate; 5-Methylthio-D-ribose; L-alanine-L-glutamate; Tetracycline; Minocycline; Arbutin; D-Xylonate; (2R,4S)-2-methyl-2,3,3,4-tetrahydroxytetrahydrofuran; Doxorubicin; 2,3-Dihydroxypropane-1-sulfonate; Cesium ion; Fusidic acid; Methylphosphonic acid; Chloramphenicol; Novobiocin.
Boundary reactions, extracellular space, leaves the system: 2 Deoxy D glucose; Sulphoquinovose; 4-aminobenzoyl-glutamate; Rifampin; 1-O-methyl-Beta-D-glucuronate; Quinate; 3-Hydroxypropanoate; 4-Amino-4-deoxy-L-arabinose modified core oligosaccharide lipid A; Core oligosaccharide lipid A; Core oligosaccharide lipid A diphosphate; KDO(2)-lipid IV(A); KDO(2)-lipid (A); Cold adapted KDO(2)-lipid (A); (O16 antigen)x4 core oligosaccharide lipid A; Residual-atoms-of-reaction-DMBZIDSYN; 4-Hydroxyphenylacetate; 4-Aminobenzoate; Cis-Aconitate; Ferrioxamine-B; Tricarballylate; Trithionate; 4-Hydroxy-L-threonine; Ferrioxamine-E; Phosphoenolpyruvate; 2-3-dihydroxybenzoylserine trimer; Tetrathionate; Salmochelin-S4; D-Tagatose; Oxaloacetate; Salmochelin-S2-Fe-III; Ferrioxamine-E-fe; L Cystine; 2-3-dihydroxybenzoylserine trimer-Fe-III; Deoxyribose; Ferrioxamine-B-fe; Salmochelin-S4-Fe-III; D-Glycerate 2-phosphate; Formamide; Membrane LPS mixture; Salmochelin-SX; 2-Aminoethylphosphonate; Isocitrate; O-antigen-x20-core-oligosaccharide-lipid-A; Salmochelin-S2; N Ribosylnicotinamide; Aminoimidazole-riboside; Iron; 1-deoxy-D-xylulose; 3-Phospho-D-glycerate; Undecaprenyl diphosphate galactose-rhamnose-mannose-abequose; Ferrioxamine-G-fe; Undecaprenyl diphosphate galactose-rhamnose-mannose-abequose-acetyl; L-gulonate; Ferrioxamine-G; Diacetyl; KO-KDO-LIPID A; 3 Hydroxyphenylacetic acid; R R 2 3 Butanediol; 1,3-Propanediol; Ribitol; Benzoate; O6 antigen x4 core oligosaccharide lipid A; D-Arabitol; 3 Nitrotyramine; 6 Aminopenicillanic acid; 4 Hydroxyphenylacetic acid; Penicillin G; Phenylacetic acid; Salicin; D Galactosamine; Raffinose; D Arabinose; 2 Hydroxybutyrate; (R)-3-Hydroxybutanoate; Chondroitin sulfate C (GalNAc6S-GlcA) proteoglycan; Xylitol; Oxalate; Beta Methylglucoside; Gly asp L; Glyoxylate; Gly glu L; Dextrin; L Sorbose; Gly pro L; Glycogen; L Arabinitol; Alpha Methyl D glucoside; Palatinose; 2-Oxobutanoate; Pectin; D Asparagine; D-Lysine; D Valine; 5-Aminopentanoate; D-Aspartate; Histamine extracellular; Alloxan; D-Glutamate; L-Citrulline; Ala L asp L; Ala Gln; Ala L glu L; L alanylglycine; Ala His; Ala Leu; Ala L Thr L; Gly asn L; Gly Gln; Gly Met; Met L ala L; N-Acetyl-L-glutamate; Acetamide; Hydroxylamine; Methylamine; (S)-2-Aminobutanoate.
Boundary reactions, cytosol, leaves the system: S-Adenosyl-4-methylthio-2-oxobutanoate; 5'-deoxyribose; Oxamate; Aminoacetaldehyde; P-Cresol; (2R,4S)-2-methyl-2,3,3,4-tetrahydroxytetrahydrofuran.
Boundary reactions, extracellular space, closed by default: Chitobiose.
Boundary reactions, periplasm, leaves the system: 2 3 2'3' Tetrakis beta hydroxymyristoyl D glucosaminyl 1 6 beta D glucosamine 1 4' bisphosphate.